N,N-dihydroxyhexahomomethioniate (cpd24137) in ModelSEED biochemistry

formula C11H22NO4S, charge -1, mass 265.0; SMILES CSCCCCCCCC[C@@H](C(=O)[O-])N(O)O; InChIKey HNSLELPGRITQOV-JTQLQIEISA-M

Synonyms: (2S)-2-(dihydroxyamino)-10-(methylsulfanyl)decanoate; N,N-dihydroxy-L-hexahomomethionine

MetaCyc CPD-14037; ChEBI 134673

Formed in:
- NADPH + O2 + H+ + N-hydroxyhexahomomethioniate => H2O + NADP + N,N-dihydroxyhexahomomethioniate (rxn23293, EC 1.14.13.-)
- O2 + Reduced flavin + N-hydroxyhexahomomethioniate <=> H2O + H+ + Flavin + N,N-dihydroxyhexahomomethioniate (rxn48054)
- O2 + N-hydroxyhexahomomethioniate + reduced [NADPH--hemoprotein reductase] <=> H2O + H+ + N,N-dihydroxyhexahomomethioniate + oxidized [NADPH--hemoprotein reductase] (rxn49707)
Consumed in:
- H+ + N,N-dihydroxyhexahomomethioniate => H2O + CO2 + 9-Methylthiononanaldoxime (rxn23294, EC 1.14.13.-)